# (8S)-8-Amino-7-oxononanoate + Protein lysine + NADPH + H+ <=> [Protein]-N6-[(2S,3R)-2-amino-8-carboxyoctan-3-yl]-L-lysine + H2O + NADP+
KEGG reaction R12949

Equation:
(8S)-8-Amino-7-oxononanoate + Protein lysine + NADPH + H+ <=> [Protein]-N6-[(2S,3R)-2-amino-8-carboxyoctan-3-yl]-L-lysine + H2O + NADP+

Compounds:
* H2O (C00001, H2O)
* NADPH (C00005, C21H30N7O17P3)
* NADP+ (C00006, C21H29N7O17P3)
* H+ (C00080, H)
* Protein lysine (C02188, C7H13N3O2R2)
* (8S)-8-Amino-7-oxononanoate (C22463, C9H17NO3)
* [Protein]-N6-[(2S,3R)-2-amino-8-carboxyoctan-3-yl]-L-lysine (C22465, C16H30N4O4R2)

Enzymes:
* 8-amino-7-oxononanoate carboxylating dehydrogenase (EC 2.6.1.121)

Comment:
* the first step of two-step reaction (see R12948, R12949+R12950)
* NADH (see R12952)
